SynGO synapse annotation of Vps52
Organism: Mus musculus
Type: Gene Ontology causal activity model
Rationale: Figure 3. immunogold labeling of Vps52 in mouse CA1 hippocampal pyramidal cells. "Immunoreactive metal particles for Vps52 were distributed in various compartments including the cell body, dendrite, dendritic spine, axon, and nerve terminal (Fig. 3A-F). Quantitative analysis revealed that the highest density of immunoreactive particles was detected in the dendrite and cell body with approximately twofold higher density than that in the dendritic spine, axon, and nerve terminal". Experimental description: "C57BL/6 mice were used for immunoprecipitation, immunoblotting, and immunohistochemical analyses, and pregnant ICR mice were used for hippocampal primary culture" "rabbit anti-Vps52 IgG (1.0 μg/ml, Cat. No. HPA042667, Atlas Antibodies AB, Bromma, Sweden), which had been raised against the recombinant protein corresponding to amino acids 56-154 of mouse Vps52 (GeneBank accession no. NM_172620)."
Gene products: Vps52

Annotated activities:
1. activity of Vps52 [cell-based assay, electron microscopy, immunodetection assay: PMID 32473257]
   occurs in: postsynapse (part of hippocampal formation) [PMID 32473257]